Organism: Homo sapiens
Type: enzyme
EC: 3.1.1.47, 2.3.1.149
Location: Cytoplasmic; Cytoplasm
General function: Involved in 1-alkyl-2-acetylglycerophosphocholine esterase activity
Specific function: Has a marked selectivity for phospholipids with short acyl chains at the sn-2 position. May share a common physiologic function with the plasma-type enzyme.
Domains: PAF-AH_p_II (PF03403)

Reactions:
1-alkyl-2-acetyl-sn-glycero-3-phosphocholine + Water = 1-alkyl-sn-glycero-3-phosphocholine + Acetic acid (experimental data)
2-Acetyl-1-alkyl-sn-glycero-3-phosphocholine + Water = 1-Organyl-2-lyso-sn-glycero-3-phosphocholine + Acetic acid (experimental data; R04452)

Pathways:
Ether lipid metabolism (map00565)

Associated metabolites:
Acetic acid; LysoPC(0:0/18:0); LysoPC(10:0/0:0); LysoPC(14:0/0:0); LysoPC(14:1(9Z)/0:0); LysoPC(15:0/0:0); LysoPC(16:0/0:0); LysoPC(16:1(9Z)/0:0); LysoPC(17:0/0:0); LysoPC(18:0/0:0); LysoPC(18:1(11Z)/0:0); LysoPC(18:1(9Z)/0:0); LysoPC(18:2(9Z,12Z)/0:0); LysoPC(18:3(6Z,9Z,12Z)/0:0); LysoPC(18:3(9Z,12Z,15Z)/0:0); LysoPC(18:4(6Z,9Z,12Z,15Z)/0:0); LysoPC(20:0/0:0); LysoPC(20:1(11Z)/0:0); LysoPC(20:2(11Z,14Z)/0:0); LysoPC(20:3(5Z,8Z,11Z)/0:0); LysoPC(20:3(8Z,11Z,14Z)/0:0); LysoPC(20:4(5Z,8Z,11Z,14Z)/0:0); LysoPC(20:4(8Z,11Z,14Z,17Z)/0:0); LysoPC(20:5(5Z,8Z,11Z,14Z,17Z)/0:0); LysoPC(22:0/0:0); LysoPC(22:1(13Z)/0:0); LysoPC(22:2(13Z,16Z)/0:0); LysoPC(22:4(7Z,10Z,13Z,16Z)/0:0); LysoPC(22:5(4Z,7Z,10Z,13Z,16Z)/0:0); LysoPC(22:5(7Z,10Z,13Z,16Z,19Z)/0:0); LysoPC(22:6(4Z,7Z,10Z,13Z,16Z,19Z)/0:0); LysoPC(24:0/0:0); LysoPC(24:1(15Z)/0:0); LysoPC(O-18:0/0:0); LysoPC(P-16:0/0:0); LysoPC(P-18:1(9Z)/0:0); Water; PC(18:1(9Z)e/2:0); 1-O-Hexadecyl-sn-glycero-3-phosphocholine

Gene Ontology:
Biological process: lipid catabolic process; lipid metabolic process
Cellular component: cytoplasm
Component: unlocalized protein complex; protein complex; 2-acetyl-1-alkylglycerophosphocholine esterase complex
Function: catalytic activity; hydrolase activity, acting on ester bonds; 1-alkyl-2-acetylglycerophosphocholine esterase activity; hydrolase activity; carboxylesterase activity; carboxylic ester hydrolase activity
Molecular function: 1-alkyl-2-acetylglycerophosphocholine esterase activity; phospholipid binding
Process: lipid catabolic process; lipid metabolic process; metabolism; physiological process; primary metabolic process; metabolic process; primary metabolism; lipid metabolism; lipid catabolism

References:
PMID 15489334, PMID 16710414, PMID 19608861, PMID 8955149, PMID 9494101, PMID 9218411

Protein: Platelet-activating factor acetylhydrolase 2, cytoplasmic (gene PAFAH2, UniProt Q99487, HMDBP00534, locus 1p36); also called SD-PLA2, Serine-dependent phospholipase A2, hSD-PLA2